Relations of Homo sapiens NXPH2 in Comparative Toxicogenomics Database, through Pathway Commons
This database curates links between chemicals and genes. Its gene-to-gene pairs are inferred by rule, often only because both genes are linked to the same chemical, so the cited papers may not show a direct effect.

NXPH2 has its expression controlled by NOG [PMID 27188386].
NXPH2 is affected by 2,2',5,5'-tetrachlorobiphenyl [PMID 36804509]; Arsenic Trioxide [PMID 26705709]; CGP 52608 [PMID 28238834]; N-methyl-4-phenylpyridinium [PMID 24810058]; Resveratrol [PMID 23557933]; aflatoxin B1 [PMID 30157460]; all-trans-retinoic acid [PMID 21934132]; belinostat [PMID 26272509]; benzo[a]pyrene [PMID 27901495]; bisphenol A [PMID 31601247]; clothianidin [PMID 31626844]; dorsomorphin [PMID 27188386]; fulvestrant [PMID 31601247]; methylmercury chloride [PMID 23179753]; niclosamide [PMID 36318118]; phenylmercury acetate [PMID 26272509, 27188386]; sunitinib [PMID 31533062]; valproic acid [PMID 23179753, 24383497, 24935251, 25192806, 25979313, 26272509 and 2 more].
NXPH2 is in a complex with RORA.